Pathway figure: The biology and therapeutic management of melanoma brain metastases
Paper: The biology and therapeutic management of melanoma brain metastases. Daniel Abate-Daga, et al. Biochem Pharmacol. ;153:35-45. PMC5959746, F3
Text mining of the figure suggests these Homo sapiens genes: CCL2, PTEN, TNF
Text mining of the figure suggests these Mus musculus genes: Ccl2, Pten, Ifna, Tnf

Caption: The interaction of cancer cells and astrocytes frequently causes astrocyte activation and the release of multiple growth factors that contribute to tumor progression. Astrocytes can also secrete exosomes containing microRNAs that silence key tumor suppressors such as PTEN. Co-culture of astrocytes with melanoma cells also limits responses to BRAF inhibition through increased PI3K/AKT activity in the melanoma cells. At the same time astrocytes connect directly to cancer cells through Connexin-43 (Cx43) mediated gap junctions, where the transfer of the second messenger cGAMP activates the STING pathway in astrocytes leading to the release of IFNα and TNFα to stimulate STAT1 signaling in the cancer cells, leading to enhanced survival and chemoresistance.
